MNXR180555: JM_Cre_617

Reaction: PMF [side 1] + aspartic acid [side 2] + L-glutamate [side 1] = PMF [side 2] + Mitochindrial Aspartate [side 1] + L-glutamate [side 2]
Not balanced or not checked. Transport between compartments.
Compounds:
- PMF (MNXM01; mnx:PMF), H, charge 1, SMILES [H+]
- aspartic acid (MNXM1364495; chebi:22660), C4H7NO4, charge 0, SMILES NC(CC(=O)O)C(=O)O
- L-glutamate (MNXM741173; chebi:29985), C5H8NO4, charge -1, SMILES [NH3+][C@@H](CCC(=O)[O-])C(=O)[O-]
- Mitochindrial Aspartate (MNXM531952; seedM:cpd29974)

The same reaction in each source database:
- ModelSEED rxn34103 (JM_Cre_617): L-Glutamate [inside] + H+ [inside] + Mitochindrial Aspartate [outside] = L-Glutamate [outside] + H+ [outside] + Aspartate [inside]
